Kinase or kinase group: CDK group
Species: Bos taurus
Database: Phospho.ELM

Substrates and sites (2):
- STXBP1 (syntaxin binding protein 1): S158 DSADSFQSFYSPHKAQMKNPI; T574 EVLIGSTHILTPQKLLDTLKK; PMID 9478941
- SYN1 (synapsin I): S551 GAPPATRPPASPSPQRQAGPP; S553 PPATRPPASPSPQRQAGPPQA; PMID 2108963, 8702879
